# Putative type II secretion system protein E (gspE, b3326, UniProt P45759)

Organism: Escherichia coli K-12 MG1655
EC: 7.4.2.8
General function: protein secretion by the type II secretion system
Specific function: Involved in a type II secretion system (T2SS, formerly general secretion pathway, GSP) for the export of proteins.

## Pathways
Operon: General Secretory pathway (PW000992)

## Gene Ontology
Function: ATP binding; cytoplasm; protein secretion by the type II secretion system; protein transporter activity; type II protein secretion system complex